RNF185 (ring finger protein 185)
Signalling relations curated in SPIKE. Organism: Homo sapiens.

- Interacts with: DVL1 [PMID 17558393]